Fuhrmann syndrome
KEGG disease H00846
Also called: Fibular aplasia or hypoplasia, femoral bowing and poly-, syn-, and oligodactyly
Category: Congenital malformation

Fuhrmann syndrome is a non-lethal limb malformation disorder with various degrees of limb aplasia/hypoplasia and joint dysplasia. Major manifestations include hypoplasia of the pelvis, aplasia or hypoplasia of fibulae, severe bowing of femora, absence of nails, and polydactyly.

Genes:
* WNT7A (Wnt family member 7A)

Classification:
* Human diseases > Congenital malformations > Congenital malformations of the musculoskeletal system
* Human diseases in ICD-11 classification > 20 Developmental anomalies > Multiple developmental anomalies or syndromes > LD26  Syndromes with limb anomalies as a major feature

Cross-references:
* ICD-11: LD26.Y
* ICD-10: Q74.8
* MeSH: C538189
* OMIM: 228930

References:
* Lipson AH et al. Fuhrmann syndrome of right-angle bowed femora, absence of fibulae and digital anomalies: two further cases. Am J Med Genet 41:176-9 (1991) PMID:1785629
* Fuhrmann W et al. Poly-, syn- and oligodactylyl, aplasia or hypoplasia of fibula, hypoplasia of pelvis and bowing of femora in three sibs--a new autosomal recessive syndrome. Eur J Pediatr 133:123-9 (1980) PMID:7363910
* Woods CG et al. Mutations in WNT7A cause a range of limb malformations, including Fuhrmann syndrome and Al-Awadi/Raas-Rothschild/Schinzel phocomelia syndrome. Am J Hum Genet 79:402-8 (2006) doi:10.1086/506332
